Dynamic remodeling of lipids coincides with dengue virus replication in the midgut of Aedes aegypti mosquitoes
Dynamic remodeling of lipids coincides with dengue virus replication in the midgut of Aedes aegypti mosquitoes. Nunya Chotiwan, et al. PLoS Pathog. 2018 Feb;14(2):e1006853. PMC5814098, F5

The SP pathway for Ae. aegypti was reconstructed for the first time in this study. This SP metabolic pathway (modified from Hannun et al., 2008 []) is shown overlaid with box plots with SPs that exhibited significantly altered levels during infection. Features that were detected but unchanged in abundance upon DENV infection are listed in the grey boxes. The abundance of metabolites detected in DENV-infected samples is shown in red and uninfected samples in black. Individual sample pools are represented by circles and squares and technical replicates are dots with the same symbol. Asterisks (*) indicates significantly different levels of abundance between DENV-infected and uninfected samples (|log2 fold change| ≥ 1, p < 0.05). The enzymes predicted to catalyze the reactions in the SP pathway and their VectorBase accession numbers (AAELXXXXXX) according to AaegEL5 assembly and as annotated in the KEGG pathway are given in blue text. Where enzymes are not given it indicates an absence of annotation for Ae. aegypti of names via the KEGG database and VectorBase. Abbreviations: Cer, ceramide; GP-Cer, glycerophospholipid-ceramide; HexCer, hexosylceramide; FMC-6, acetyl-sphingosine-tetraacetyl-GalCer(d40:1(2OH)); PE-Cer, phosphatidylethanolamine-ceramide; Phytosphinganine-1-P, phytosphinganine-1-phosphate; PI-Cer, phosphatidylinositol-ceramide; Sphingosine-1-P, sphingosine-1-phosphate; Sphingosince-1-PC, sphingosine-1-phosphatidylcholine and SM, sphingomyelin.
